Promazine H1 Antihistamine Smooth Muscle Relaxation Action Pathway (SMP0174958, PW176644)

Organism: Homo sapiens
Category: Metabolite Pathway / Drug Action

Summary:
Promazine is a weak H1-antihistamine. H1-antihistamines interfere with the agonist action of histamine at the H1 receptor and are administered to attenuate inflammatory process in order to treat conditions such as allergic rhinitis, allergic conjunctivitis, and urticaria. H1-antihistamines act on H1 receptors in T-cells to inhibit the immune response, in blood vessels to constrict dilated blood vessels, and in smooth muscles of lungs and intestines to relax those muscles. H1-antihistamines interfere with the agonist action of histamine at the H1 receptor and are administered to attenuate inflammatory process in order to treat conditions such as allergic rhinitis, allergic conjunctivitis, and urticaria. H1-antihistamines act on H1 receptors in T-cells to inhibit the immune response, in blood vessels to constrict dilated blood vessels, and in smooth muscles of lungs and intestines to relax those muscles. Allergies causes blood vessel dilation which causes swelling (edema) and fluid leakage. Promazine also inhibits the H1 histamine receptor on bronchiole smooth muscle myocytes. This normally activates the Gq signalling cascade which activates phospholipase C which catalyzes the production of Inositol 1,4,5-trisphosphate (IP3) and Diacylglycerol (DAG). Because of the inhibition, IP3 doesn't activate the release of calcium from the sarcoplasmic reticulum, and DAG doesn't activate the release of calcium into the cytosol of the endothelial cell. This causes a low concentration of calcium in the cytosol, and it, therefore, cannot bind to calmodulin.Calcium bound calmodulin is required for the activation of myosin light chain kinase. This prevents the phosphorylation of myosin light chain 3, causing an accumulation of myosin light chain 3. This causes muscle relaxation, opening up the bronchioles in the lungs, making breathing easier.

Proteins:
Protein kinase C alpha type (PRKCA, P17252); Myosin light chain kinase, smooth muscle (MYLK, Q15746); Histamine H1 receptor (HRH1, P35367); Voltage-dependent P/Q-type calcium channel subunit alpha-1A (CACNA1A, O00555); Voltage-dependent L-type calcium channel subunit beta-1 (CACNB1, Q02641); Voltage-dependent calcium channel subunit alpha-2/delta-2 (CACNA2D2, Q9NY47); Inositol 1,4,5-trisphosphate receptor type 1 (ITPR1, Q14643); Myosin light chain 3 (MYL3, P08590); Calmodulin-1 (CALM1, P0DP23); Phospholipase; Calmodulin; Kinase

Genes in the diagram:
GNAQ, PLCB1, PPP1CB

Compounds and other labels in the diagram:
Calcium; diacylglycerol; Histamine; Inhibition; Inositol 1,4,5-trisphosphate; Magnesium; Manganese; Phosphatidylinositol 4,5-bisphosphate; Promazine; Protein

References:
PMID 29126136, PMID 17139284, PMID 17016423, PMID 6387510, PMID 6385987, PMID 7925473, PMID 12508121, PMID 3417683, PMID 3357795, PMID 2789520, PMID 11118617, PMID 10760467, PMID 9628581, PMID 10198165, PMID 8575746